# Glycosylphosphatidylinsitol ethanolamine-phosphate transferase II complex
Organism: Saccharomyces cerevisiae S288C
Complex Portal accession: CPX-2678
Also called: GPI ethanolamine phosphate transferase 2 complex; GPI-ET-II complex

Ethanolamine phosphate transferase involved in glycosylphosphatidylinositol (GPI)-anchor biosynthesis. Transfers ethanolamine phosphate to the 6-position of the GPI second mannose in Man-Man-Man-(EtNP)Man-GlcN-(acyl)PI, sequentially following the addition of a phosphoethanolamine moiety to the third mannose by GPI-ET-III complex (CPX-2680).

Properties: LAS21 acts to stablize the GPI11 enzyme.

Gene Ontology: CP2 mannose-ethanolamine phosphotransferase activity (GO:0051267); endoplasmic reticulum membrane (GO:0005789)

Components:
1. LAS21 (GPI ethanolamine phosphate transferase 2, UniProt P40367)
2. GPI11 (Glycosylphosphatidylinositol anchor biosynthesis protein 11, UniProt Q06636)

EC: 2
Evidence: biological system reconstruction evidence based on inference from background scientific knowledge used in manual assertion (ECO:0005547)
References: PMID 16859984, PMID 33494405